GDPD3, glycerophosphodiester phosphodiesterase domain containing 3 (Homo sapiens)
============================================================

Lipid-related gene in the LIPID MAPS Proteome Database (LMP004532). Gene ID 79153. UniProt Q7L5L3.

Synonyms: -
Alternate names: glycerophosphodiester phosphodiesterase domain-containing protein 3
Map Location: 16p11.2
EC Number: 3.1.-.-
Similarity: Belongs to the glycerophosphoryl diester phosphodiesterase family.
Similarity: Contains 1 GP-PDE domain.
Subcellular Location: Membrane ; Multi-pass membrane protein .
GO function: glycerophosphodiester phosphodiesterase activity (IEA); metal ion binding (IEA)
GO process: glycerol metabolic process (IEA); lipid metabolic process (IEA)
GO component: extracellular vesicular exosome (IDA); integral component of membrane (IEA)
Domains: Glycerophosphoryl diester phosphodiesterase; PLC-like phosphodiesterase, TIM beta/alpha-barrel domain